Type: protein
Organism: Homo sapiens

Curated causal relations that act on it:
RIPK3 (Receptor-interacting serine/threonine-protein kinase 3) up-regulates [this protein] by binding.
  Evidence (PMID 19632174; Homo sapiens): Rip3 directly interacts with glycogen phosphorylase ([this protein]), glutamate ammonia ligase (glul), and glutamate dehydrogenase 1 (glud1). Rip kinase activity is required to enhance the activities of all three enzymes both in vivo and in vitro.

OGT (UDP-N-acetylglucosamine--peptide N-acetylglucosaminyltransferase 110 kDa subunit) up-regulates the activity of [this protein] by glycosylation at Ser430 (VDRLRRMsLIEEEGS).
  Evidence (PMID 34939084; Homo sapiens, HEK-293T cell): O-GlcNAcylation at Ser-430 promotes [this protein] activity

PHKG1 (Phosphorylase b kinase gamma catalytic chain, skeletal muscle/heart isoform) up-regulates the activity of [this protein] by phosphorylation at Ser15 (QEKRRQIsIRGIVGV).
  Evidence (PMID 22225877; Homo sapiens, Chang cell): It is well-characterized that GP is activated by PhK-mediated serine phosphorylation at Ser-15

PHKG2 (Phosphorylase b kinase gamma catalytic chain, liver/testis isoform) up-regulates the activity of [this protein] by phosphorylation at Ser15 (QEKRRQIsIRGIVGV).
  Evidence (PMID 22225877; Homo sapiens, Chang cell): It is well-characterized that GP is activated by PhK-mediated serine phosphorylation at Ser-15

CP-91149 (chemical) down-regulates [this protein] by chemical inhibition.
  Evidence (Other; Homo sapiens; Selleck)

PP1 (protein family: PPP1CC, PPP1CA, PPP1CB) down-regulates the activity of [this protein] by dephosphorylation at Ser15 (QEKRRQIsIRGIVGV).
  Evidence (PMID 22225877; Homo sapiens): GP is the first protein whose function was discovered to be regulated by reversible protein phosphorylation, which is controlled by phosphorylase kinase (PhK) and protein phosphatase 1 (PP1). Here we report that lysine acetylation negatively regulates GP activity by both inhibiting enzyme activity directly and promoting dephosphorylation

Regulated entity: PYGL
Identifier: P06737
Protein name: Glycogen phosphorylase, liver form